A Rice Plastidial Nucleotide Sugar Epimerase Is Involved in Galactolipid Biosynthesis and Improves Photosynthetic Efficiency
A Rice Plastidial Nucleotide Sugar Epimerase Is Involved in Galactolipid Biosynthesis and Improves Photosynthetic Efficiency. Chunlai Li, et al. PLoS Genet. 2011 Jul;7(7):e1002196. PMC3145628, F10

The substrates of the reaction catalyzed by PHD1 are in bold. AGP, ADP-glucose pyrophosphorylase; SS and GBSS, starch synthases; UGP, UDP-Glc pyrophosphorylase; CyUGE, cytosolic UDP-Glucose 4-epimerase; SPS, sucrose phosphate synthase; SPP, sucrose phosphate phosphatase; SuSy, sucrose synthase; Glc-1-P, glucose-1-phosphate; Pi, inorganic phosphate; PPi, pyrophosphate; ATP, adenosine-triphosphate. Intermediates linked by a single reaction are represented by an unbroken line.
